EC 4.1.2, Aldehyde-lyases (SABIO-RK enzyme)
Class: Lyases > Carbon-carbon lyases > Aldehyde-lyases

Reactions measured:
- D-Ribulose 5-phosphate + Formaldehyde <-> D-Arabino-6-hexulose 3-phosphate
- Pyruvate + Acetaldehyde <-> 4-Hydroxy-2-oxopentanoate
- Pyruvate + Succinate semialdehyde <-> 4-Hydroxy-2-ketopimelate
- Pyruvate + Succinate semialdehyde <-> 4-Hydroxy-2-oxo-heptandioate
- Pyruvate + Succinate semialdehyde <-> 2,4-Dihydroxyhept-2-enedioate
- 2-Dehydro-3-deoxy-L-rhamnonate <-> Pyruvate + L-Lactaldehyde
- Glycine + 4-Trimethylammoniobutanal <-> 3-Hydroxy-N6,N6,N6-trimethyl-L-lysine
- Ethanolamine phosphate + Hexadecenal <-> Sphingosine 1-phosphate
- H2O + cis-4-(1'-Hydroxynaphth-2'-yl)-2-oxobut-3-enoate <-> Pyruvate + 1-Hydroxy-2-naphthaldehyde
- D-Fructose 6-phosphate <-> D-Glyceraldehyde 3-phosphate + Dihydroxyacetone
- Glycerone phosphate + L-Aspartate 4-semialdehyde <-> 2-Amino-4,5-dihydroxy-6-one-heptanoate-7-phosphate
- 2-Dehydro-3-deoxy-D-xylonate <-> Pyruvate + Glycolaldehyde
- Pyruvate + Propanal <-> 4-Hydroxy-2-oxohexanoate
- 4-Hydroxy-2-oxoheptanoate <-> Pyruvate + Butanal
- 2-Dehydro-3-deoxy-D-gluconate <-> Pyruvate + D-Glyceraldehyde
- Pyruvate + 2-Methylpropanal <-> 4-Hydroxy-2-oxo-5-methylhexanoate
- Pyruvate + Pentanal <-> 4-Hydroxy-2-oxooctanoate
- Acetaldehyde + 2-Oxobutyrate <-> 5-Hydroxy-2-oxohexanoate